Plant Extracts (part 21 of 21)
Homo sapiens, Comparative Toxicogenomics Database, MeSH D010936

- Plant Extracts results in increased negative regulation of mitotic cell cycle, in Prostate, Cell Line, Tumor (PMID 26122529)
- Plant Extracts results in increased negative regulation of mitotic cell cycle, in Jurkat Cells (PMID 22685690)
- Plant Extracts affects negative regulation of NF-kappaB transcription factor activity, in MCF-7 Cells (PMID 23452621)
- Plant Extracts results in increased negative regulation of oxidoreductase activity, in Bone and Bones, Cell Line, Tumor (PMID 35146896)
- Plant Extracts inhibits the reaction [Glucose affects negative regulation of phosphatidylinositol 3-kinase signaling], in Hep G2 Cells (PMID 24262486)
- Plant Extracts inhibits the reaction [Glucose affects negative regulation of protein kinase B signaling], in Hep G2 Cells (PMID 24262486)
- Plant Extracts results in increased negative regulation of substrate adhesion-dependent cell spreading, in Lung, Cell Line, Tumor (PMID 28371048)
- Plant Extracts inhibits the reaction [Fenton's reagent results in increased negative regulation of superoxide dismutase activity], in Neural Stem Cells, Cell Line, Tumor (PMID 31125207)
- Plant Extracts results in increased negative regulation of superoxide dismutase activity, in Hep G2 Cells (PMID 34800081)
- [Plant Extracts co-treated with Terpenes co-treated with ginsenoside Rg3] inhibits the reaction [Chlorodiphenyl (54% Chlorine) affects neurotrophin TRK receptor signaling pathway], in Cell Line, Tumor (PMID 24394491)
- Plant Extracts inhibits the reaction [manganese(III)-tetrakis(4-benzoic acid)porphyrin results in increased nitric oxide biosynthetic process], in Foreskin, Fibroblasts, Cell Line (PMID 30243747)
- Plant Extracts inhibits the reaction [Paraquat results in increased nitric oxide biosynthetic process], in Foreskin, Fibroblasts, Cell Line (PMID 30243747)
- Plant Extracts results in increased nitric oxide biosynthetic process, in Larynx, Cell Line, Tumor (PMID 25770932)
- Plant Extracts affects nucleus organization, in Larynx, Cell Line, Tumor (PMID 25770932)
- Plant Extracts results in decreased nucleus organization, in HT29 Cells (PMID 24001438)
- [Arsenic Trioxide co-treated with Plant Extracts] results in increased positive regulation of apoptotic process, in Myeloid Progenitor Cells, Cell Line, Tumor (PMID 26160715)
- benzyloxycarbonyl-isoleucyl-glutamyl-threonyl-aspartic acid fluoromethyl ketone inhibits the reaction [Plant Extracts results in increased positive regulation of apoptotic process], in K562 Cells (PMID 24534064)
- benzyloxycarbonyl-leucyl-glutamyl-histidyl-aspartic acid fluoromethyl ketone inhibits the reaction [Plant Extracts results in increased positive regulation of apoptotic process], in K562 Cells (PMID 24534064)
- CASP8 protein promotes the reaction [Plant Extracts results in increased positive regulation of apoptotic process], in K562 Cells (PMID 24534064)
- CASP9 protein promotes the reaction [Plant Extracts results in increased positive regulation of apoptotic process], in K562 Cells (PMID 24534064)
- Plant Extracts affects positive regulation of apoptotic process, in HT29 Cells (PMID 23911803)
- [Plant Extracts results in decreased expression of BCL2 mRNA] which affects positive regulation of apoptotic process, in HT29 Cells (PMID 23911803)
- [Plant Extracts results in increased activity of CASP3 protein] which affects positive regulation of apoptotic process, in HT29 Cells (PMID 23911803)
- [Plant Extracts results in increased expression of BAX mRNA] which affects positive regulation of apoptotic process, in HT29 Cells (PMID 23911803)
- [Plant Extracts results in increased expression of TP53 mRNA] which affects positive regulation of apoptotic process, in HT29 Cells (PMID 23911803)
- Plant Extracts results in increased positive regulation of apoptotic process, in K562 Cells (PMID 24534064)
- Plant Extracts results in increased positive regulation of apoptotic process, in Mammary Glands, Human, Epithelial Cells, Cell Line, Tumor (PMID 22907900)
- Plant Extracts results in increased positive regulation of apoptotic process, in Myeloid Progenitor Cells, Cell Line, Tumor (PMID 26160715)
- Plant Extracts results in increased positive regulation of apoptotic process, in Hep G2 Cells (PMID 34800081)
- Plant Extracts results in increased positive regulation of apoptotic process, in Bone and Bones, Cell Line, Tumor (PMID 35146896)
- CAT protein inhibits the reaction [Plant Extracts results in increased positive regulation of cell death], in Gingiva, Keratinocytes, Cells, Cultured (PMID 25051199)
- Dicumarol promotes the reaction [Plant Extracts results in increased positive regulation of cell death], in Gingiva, Keratinocytes, Cells, Cultured (PMID 25051199)
- [Plant Extracts co-treated with Oxygen deficiency] affects positive regulation of cell death, in MCF-7 Cells (PMID 23452621)
- Plant Extracts inhibits the reaction [Hydrogen Peroxide results in increased positive regulation of cell death], in Human Umbilical Vein Endothelial Cells (PMID 25305479)
- [Plant Extracts results in decreased abundance of Reactive Oxygen Species] inhibits the reaction [Aflatoxin B1 results in increased positive regulation of cell death], in Hep G2 Cells (PMID 20737424)
- Plant Extracts results in increased positive regulation of cell death, in Gingiva, Keratinocytes, Cells, Cultured (PMID 25051199)
- Plant Extracts results in increased positive regulation of cell death, in HL-60 Cells (PMID 25452174)
- Plant Extracts results in increased positive regulation of cell death, in Breast, Cell Line, Tumor (PMID 25452174)
- Plant Extracts results in increased positive regulation of cell death, in Prostate, Cell Line, Tumor (PMID 25452174)
- Plant Extracts results in increased positive regulation of cell death, in Leukocytes, Mononuclear, Cells, Cultured (PMID 25452174)
- Plant Extracts results in increased positive regulation of cell death, in Human Umbilical Vein Endothelial Cells, Cell Line, Transformed (PMID 22902249)
- Plant Extracts results in increased positive regulation of cell death, in Neural Stem Cells, Cell Line, Tumor (PMID 26785345)
- Plant Extracts results in increased positive regulation of cell death, in Lung, Cell Line, Tumor (PMID 27806920)
- Plant Extracts results in increased positive regulation of cell death, in Neuroglia, Cell Line, Tumor (PMID 27806920)
- Plant Extracts results in increased positive regulation of cell death, in Melanocytes, Cell Line, Tumor (PMID 27806920)
- Plant Extracts results in increased positive regulation of cell death, in Hep G2 Cells (PMID 27806920)
- Plant Extracts inhibits the reaction [TGFB1 protein results in increased positive regulation of cell-matrix adhesion], in Lung, Cell Line, Tumor (PMID 28258635)
- Plant Extracts inhibits the reaction [Tetradecanoylphorbol Acetate results in increased positive regulation of cell migration], in Cervix Uteri, Epithelial Cells, Cell Line, Tumor (PMID 30259628)
- Plant Extracts inhibits the reaction [[TGFB1 protein results in increased positive regulation of extracellular matrix disassembly] which results in increased positive regulation of cell migration], in Lung, Cell Line, Tumor (PMID 28258635)
- Plant Extracts results in increased positive regulation of cell migration, in Dermis, Fibroblasts, Cells, Cultured (PMID 27536082)
- Plant Extracts inhibits the reaction [TGFB1 protein results in increased positive regulation of cell motility], in Lung, Cell Line, Tumor (PMID 28258635)
- Arsenic Trioxide promotes the reaction [Plant Extracts results in decreased positive regulation of cell population proliferation], in Myeloid Progenitor Cells, Cell Line, Tumor (PMID 26160715)
- Plant Extracts inhibits the reaction [Estradiol results in increased positive regulation of cell population proliferation], in MCF-7 Cells (PMID 28351770)
- Plant Extracts promotes the reaction [Arsenic Trioxide results in decreased positive regulation of cell population proliferation], in Myeloid Progenitor Cells, Cell Line, Tumor (PMID 26160715)
- Plant Extracts results in decreased positive regulation of cell population proliferation, in Myeloid Progenitor Cells, Cell Line, Tumor (PMID 26160715)
- Plant Extracts inhibits the reaction [Dinitrochlorobenzene affects positive regulation of chemokine production], in Keratinocytes, Cell Line, Transformed (PMID 23454147)
- Plant Extracts results in increased positive regulation of collagen biosynthetic process, in Dermis, Fibroblasts, Cells, Cultured (PMID 27536082)
- Plant Extracts inhibits the reaction [Dinitrochlorobenzene affects positive regulation of cytokine production involved in inflammatory response], in Keratinocytes, Cell Line, Transformed (PMID 23454147)
- Plant Extracts results in increased positive regulation of cytolysis, in Hep G2 Cells (PMID 34800081)
- Plant Extracts inhibits the reaction [[Paraquat co-treated with Maneb] inhibits the reaction [Dopamine results in increased positive regulation of cytosolic calcium ion concentration]], in Mesenchymal Stem Cells, Neurons (PMID 34897981)
- Plant Extracts results in decreased positive regulation of DNA biosynthetic process, in HL-60 Cells (PMID 25452174)
- Plant Extracts results in increased positive regulation of epidermal growth factor receptor signaling pathway, in Gingiva, Keratinocytes, Cells, Cultured (PMID 25051199)
- Plant Extracts inhibits the reaction [TGFB1 protein results in increased positive regulation of epithelial to mesenchymal transition], in Lung, Cell Line, Tumor (PMID 28258635)
- 2-(2-chloro-4-iodophenylamino)-N-cyclopropylmethoxy-3,4-difluorobenzamide inhibits the reaction [Plant Extracts affects positive regulation of ERK1 and ERK2 cascade], in Hep G2 Cells (PMID 24646717)
- Plant Extracts affects positive regulation of ERK1 and ERK2 cascade, in Hep G2 Cells (PMID 24646717)
- Plant Extracts results in increased positive regulation of ERK1 and ERK2 cascade, in Hep G2 Cells (PMID 30626086)
- U 0126 inhibits the reaction [Plant Extracts affects positive regulation of ERK1 and ERK2 cascade], in Hep G2 Cells (PMID 24646717)
- Plant Extracts inhibits the reaction [TGFB1 protein results in increased positive regulation of extracellular matrix disassembly], in Lung, Cell Line, Tumor (PMID 28258635)
- Plant Extracts inhibits the reaction [Hydrogen Peroxide results in decreased positive regulation of glutathione peroxidase activity], in Human Umbilical Vein Endothelial Cells (PMID 25305479)
- Plant Extracts affects positive regulation of glycerol transport, in Hep G2 Cells (PMID 23603006)
- Plant Extracts inhibits the reaction [TNF protein results in increased positive regulation of heterotypic cell-cell adhesion], in THP-1 Cells, Human Umbilical Vein Endothelial Cells (PMID 30611791)
- Plant Extracts inhibits the reaction [Oxygen deficiency affects positive regulation of I-kappaB phosphorylation], in MCF-7 Cells (PMID 23452621)
- Plant Extracts inhibits the reaction [[TNF protein co-treated with IFNG protein] affects positive regulation of NF-kappaB transcription factor activity], in Keratinocytes, Cell Line, Transformed (PMID 23454147)
- Plant Extracts inhibits the reaction [Oxygen deficiency affects positive regulation of NIK/NF-kappaB signaling], in MCF-7 Cells (PMID 23452621)
- Plant Extracts results in increased positive regulation of ossification, in Periodontal Ligament, Stem Cells, Cells, Cultured (PMID 37664926)
- Plant Extracts results in increased positive regulation of p38MAPK cascade, in Hep G2 Cells (PMID 30626086)
- 4-((3-bromophenyl)amino)-6,7-dimethoxyquinazoline inhibits the reaction [Plant Extracts results in increased positive regulation of prostaglandin biosynthetic process], in Gingiva, Keratinocytes, Cells, Cultured (PMID 25051199)
- AG 1879 inhibits the reaction [Plant Extracts results in increased positive regulation of prostaglandin biosynthetic process], in Gingiva, Keratinocytes, Cells, Cultured (PMID 25051199)
- alpha-naphthoflavone inhibits the reaction [Plant Extracts results in increased positive regulation of prostaglandin biosynthetic process], in Gingiva, Keratinocytes, Cells, Cultured (PMID 25051199)
- CAT protein inhibits the reaction [Plant Extracts results in increased positive regulation of prostaglandin biosynthetic process], in Gingiva, Keratinocytes, Cells, Cultured (PMID 25051199)
- Curcumin inhibits the reaction [Plant Extracts results in increased positive regulation of prostaglandin biosynthetic process], in Gingiva, Keratinocytes, Cells, Cultured (PMID 25051199)
- Dicumarol inhibits the reaction [Plant Extracts results in increased positive regulation of prostaglandin biosynthetic process], in Gingiva, Keratinocytes, Cells, Cultured (PMID 25051199)
- Plant Extracts results in increased positive regulation of prostaglandin biosynthetic process, in Gingiva, Keratinocytes, Cells, Cultured (PMID 25051199)
- zinc protoporphyrin inhibits the reaction [Plant Extracts results in increased positive regulation of prostaglandin biosynthetic process], in Gingiva, Keratinocytes, Cells, Cultured (PMID 25051199)
- Plant Extracts results in increased positive regulation of protein import into nucleus, in Hep G2 Cells (PMID 30626086)
- [Plant Extracts results in increased positive regulation of protein import into nucleus] which affects the localization of NFE2L2 protein, in Hep G2 Cells (PMID 30626086)
- Plant Extracts results in increased positive regulation of Ras protein signal transduction, in Gingiva, Keratinocytes, Cells, Cultured (PMID 25051199)
- Plant Extracts inhibits the reaction [[Arachidonic Acid co-treated with Iron] results in increased positive regulation of reactive oxygen species biosynthetic process], in Hep G2 Cells (PMID 30626086)
- Plant Extracts inhibits the reaction [Fenton's reagent results in increased positive regulation of reactive oxygen species biosynthetic process], in Neural Stem Cells, Cell Line, Tumor (PMID 31125207)
- Plant Extracts inhibits the reaction [Hydrogen Peroxide results in increased positive regulation of reactive oxygen species biosynthetic process], in Human Umbilical Vein Endothelial Cells (PMID 25305479)
- Plant Extracts inhibits the reaction [Hydrogen Peroxide results in increased positive regulation of reactive oxygen species biosynthetic process], in Human Umbilical Vein Endothelial Cells, Cell Line, Transformed (PMID 22902249)
- Plant Extracts inhibits the reaction [[Paraquat co-treated with Maneb] results in increased positive regulation of reactive oxygen species biosynthetic process], in Mesenchymal Stem Cells, Neurons (PMID 34897981)
- Plant Extracts inhibits the reaction [tert-Butylhydroperoxide results in increased positive regulation of reactive oxygen species biosynthetic process], in Caco-2 Cells (PMID 30597948)
- Plant Extracts inhibits the reaction [[tert-Butylhydroperoxide results in increased positive regulation of reactive oxygen species biosynthetic process] which results in increased abundance of Hydroxyl Radical], in Caco-2 Cells (PMID 30597948)
- Plant Extracts results in increased positive regulation of reactive oxygen species biosynthetic process, in Hep G2 Cells (PMID 34800081)
- Plant Extracts inhibits the reaction [TGFB1 protein results in increased positive regulation of substrate adhesion-dependent cell spreading], in A549 Cells (PMID 28371048)
- Plant Extracts inhibits the reaction [Hydrogen Peroxide results in decreased positive regulation of superoxide dismutase activity], in Human Umbilical Vein Endothelial Cells (PMID 25305479)
- Plant Extracts results in increased positive regulation of transcription from RNA polymerase II promoter in response to oxidative stress, in Hep G2 Cells (PMID 26473469)
- Plant Extracts results in decreased protein kinase B signaling, in U937 Cells (PMID 24021570)
- Plant Extracts inhibits the reaction [[ferrous sulfate co-treated with Hydrogen Peroxide] results in increased protein oxidation], in Plasma (PMID 27923645)
- Plant Extracts inhibits the reaction [Hydrogen Peroxide results in increased protein oxidation], in Plasma (PMID 27923645)
- Plant Extracts inhibits the reaction [manganese(III)-tetrakis(4-benzoic acid)porphyrin results in increased protein oxidation], in Foreskin, Fibroblasts, Cell Line (PMID 30243747)
- Plant Extracts inhibits the reaction [Paraquat results in increased protein oxidation], in Foreskin, Fibroblasts, Cell Line (PMID 30243747)
- Acetylcysteine inhibits the reaction [Plant Extracts results in increased reactive oxygen species biosynthetic process], in Tongue, Cell Line, Tumor, Intracellular Space (PMID 31157515)
- Acetylcysteine inhibits the reaction [Plant Extracts results in increased reactive oxygen species biosynthetic process], in Gingiva, Cell Line, Tumor, Intracellular Space (PMID 31157515)
- Plant Extracts inhibits the reaction [[Arachidonic Acid co-treated with Iron] results in increased reactive oxygen species biosynthetic process], in Hep G2 Cells (PMID 27916511)
- Plant Extracts inhibits the reaction [Lipopolysaccharides results in increased reactive oxygen species biosynthetic process], in Macrophages, Cell Line, Tumor (PMID 29217270)
- Plant Extracts inhibits the reaction [manganese(III)-tetrakis(4-benzoic acid)porphyrin results in increased reactive oxygen species biosynthetic process], in Foreskin, Fibroblasts, Cell Line (PMID 30243747)
- Plant Extracts inhibits the reaction [Paraquat results in increased reactive oxygen species biosynthetic process], in Lung, Cell Line, Tumor (PMID 24141985)
- Plant Extracts inhibits the reaction [Paraquat results in increased reactive oxygen species biosynthetic process], in Foreskin, Fibroblasts, Cell Line (PMID 30243747)
- Plant Extracts inhibits the reaction [Pyocyanine results in increased reactive oxygen species biosynthetic process], in Lung, Cell Line, Tumor (PMID 24141985)
- Plant Extracts inhibits the reaction [tert-Butylhydroperoxide results in increased reactive oxygen species biosynthetic process], in Hepatocytes, Cell Line, Transformed (PMID 27050144)
- Plant Extracts results in decreased reactive oxygen species biosynthetic process, in Jurkat Cells (PMID 22685690)
- Plant Extracts results in decreased reactive oxygen species biosynthetic process, in Foreskin, Fibroblasts, Cell Line (PMID 30243747)
- Plant Extracts results in increased reactive oxygen species biosynthetic process, in Prostate, Cell Line, Tumor (PMID 28811126)
- Plant Extracts results in increased reactive oxygen species biosynthetic process, in Skin, Cell Line, Tumor (PMID 30935903)
- Plant Extracts results in increased reactive oxygen species biosynthetic process, in MCF-7 Cells (PMID 30905866)
- Plant Extracts results in increased reactive oxygen species biosynthetic process, in Tongue, Cell Line, Tumor, Intracellular Space (PMID 31157515)
- Plant Extracts results in increased reactive oxygen species biosynthetic process, in Gingiva, Cell Line, Tumor, Intracellular Space (PMID 31157515)
- [beauvericin co-treated with enniatins co-treated with Plant Extracts] affects reactive oxygen species metabolic process, in Endothelial Cells, Cell Line, Intracellular Space (PMID 34015425)
- [[beauvericin co-treated with enniatins co-treated with Plant Extracts] affects reactive oxygen species metabolic process] which results in increased abundance of Reactive Oxygen Species, in Endothelial Cells, Cell Line, Intracellular Space (PMID 34015425)
- Plant Extracts affects reactive oxygen species metabolic process, in Endothelial Cells, Cell Line, Intracellular Space (PMID 34015425)
- [Plant Extracts affects reactive oxygen species metabolic process] which affects the abundance of Reactive Oxygen Species, in Endothelial Cells, Cell Line, Intracellular Space (PMID 34015425)
- [Plant Extracts co-treated with beauvericin] affects reactive oxygen species metabolic process, in Endothelial Cells, Cell Line, Intracellular Space (PMID 34015425)
- [[Plant Extracts co-treated with beauvericin] affects reactive oxygen species metabolic process] which results in increased abundance of Reactive Oxygen Species, in Endothelial Cells, Cell Line, Intracellular Space (PMID 34015425)
- [Plant Extracts co-treated with ochratoxin A] affects reactive oxygen species metabolic process, in Endothelial Cells, Cell Line, Intracellular Space (PMID 34015425)
- [[Plant Extracts co-treated with ochratoxin A] affects reactive oxygen species metabolic process] which results in decreased abundance of Reactive Oxygen Species, in Endothelial Cells, Cell Line, Intracellular Space (PMID 34015425)
- [Plant Extracts co-treated with ochratoxin A co-treated with Zearalenone] affects reactive oxygen species metabolic process, in Endothelial Cells, Cell Line, Intracellular Space (PMID 34015425)
- [[Plant Extracts co-treated with ochratoxin A co-treated with Zearalenone] affects reactive oxygen species metabolic process] which results in increased abundance of Reactive Oxygen Species, in Endothelial Cells, Cell Line, Intracellular Space (PMID 34015425)
- [Plant Extracts co-treated with ochratoxin A co-treated with Zearalenone co-treated with beauvericin] affects reactive oxygen species metabolic process, in Endothelial Cells, Cell Line, Intracellular Space (PMID 34015425)
- [[Plant Extracts co-treated with ochratoxin A co-treated with Zearalenone co-treated with beauvericin] affects reactive oxygen species metabolic process] which results in increased abundance of Reactive Oxygen Species, in Endothelial Cells, Cell Line, Intracellular Space (PMID 34015425)
- [Plant Extracts co-treated with Terpenes co-treated with ginsenoside Rg3] inhibits the reaction [Chlorodiphenyl (54% Chlorine) affects reactive oxygen species metabolic process], in Cell Line, Tumor (PMID 24394491)
- [Plant Extracts co-treated with Zearalenone] affects reactive oxygen species metabolic process, in Endothelial Cells, Cell Line, Intracellular Space (PMID 34015425)
- [[Plant Extracts co-treated with Zearalenone] affects reactive oxygen species metabolic process] which results in increased abundance of Reactive Oxygen Species, in Endothelial Cells, Cell Line, Intracellular Space (PMID 34015425)
- Plant Extracts results in decreased reactive oxygen species metabolic process, in Human Umbilical Vein Endothelial Cells (PMID 24763109)
- [Plant Extracts results in increased abundance of Hydrogen Cyanide] which affects reactive oxygen species metabolic process, in A549 Cells, Intracellular Space (PMID 34740671)
- [[Plant Extracts results in increased abundance of Hydrogen Cyanide] which affects reactive oxygen species metabolic process] which results in increased abundance of Reactive Oxygen Species, in A549 Cells, Intracellular Space (PMID 34740671)
- Plant Extracts results in increased reactive oxygen species metabolic process, in Dermis, Fibroblasts, Cells, Cultured (PMID 24927667)
- Plant Extracts results in increased reactive oxygen species metabolic process, in Prostate, Cell Line, Tumor (PMID 26122529)
- Phentolamine inhibits the reaction [[Plant Extracts co-treated with Tranylcypromine] results in increased regulation of blood pressure], in Blood Vessels (PMID 7297422)
- [Plant Extracts co-treated with Tranylcypromine] results in increased regulation of blood pressure, in Blood Vessels (PMID 7297422)
- Plant Extracts results in increased regulation of cell cycle, in K562 Cells (PMID 24534064)
- [Plant Extracts co-treated with Resveratrol] affects regulation of cytokine production involved in inflammatory response, in Leukocytes, Mononuclear (PMID 23557933)
- Plant Extracts inhibits the reaction [Glucose affects regulation of glucose metabolic process], in Hep G2 Cells (PMID 24262486)
- Plant Extracts inhibits the reaction [Glucose affects regulation of glycogen metabolic process], in Hep G2 Cells (PMID 24262486)
- Acetylcysteine inhibits the reaction [Plant Extracts affects regulation of mitochondrial membrane potential], in Tongue, Cell Line, Tumor, Intracellular Space (PMID 31157515)
- Acetylcysteine inhibits the reaction [Plant Extracts affects regulation of mitochondrial membrane potential], in Gingiva, Cell Line, Tumor, Intracellular Space (PMID 31157515)
- dorsomorphin inhibits the reaction [Plant Extracts inhibits the reaction [[Arachidonic Acid co-treated with Iron] affects regulation of mitochondrial membrane potential]], in Hep G2 Cells (PMID 27916511)
- Plant Extracts affects regulation of mitochondrial membrane potential, in Prostate, Cell Line, Tumor (PMID 26122529, 28811126)
- Plant Extracts affects regulation of mitochondrial membrane potential, in MCF-7 Cells (PMID 30905866)
- Plant Extracts affects regulation of mitochondrial membrane potential, in Tongue, Cell Line, Tumor, Intracellular Space (PMID 31157515)
- Plant Extracts affects regulation of mitochondrial membrane potential, in Gingiva, Cell Line, Tumor, Intracellular Space (PMID 31157515)
- [Plant Extracts co-treated with Fluorouracil] results in decreased regulation of mitochondrial membrane potential, in Hep G2 Cells (PMID 18834353)
- Plant Extracts inhibits the reaction [[Arachidonic Acid co-treated with Iron] affects regulation of mitochondrial membrane potential], in Hep G2 Cells (PMID 27916511)
- Plant Extracts inhibits the reaction [tert-Butylhydroperoxide affects regulation of mitochondrial membrane potential], in Hepatocytes, Cell Line, Transformed (PMID 27050144)
- [Plant Extracts results in increased abundance of Hydrogen Cyanide] which results in decreased regulation of mitochondrial membrane potential, in A549 Cells, Mitochondria (PMID 34740671)
- Plant Extracts results in increased release of cytochrome c from mitochondria, in Prostate, Cell Line, Tumor (PMID 26122529)
- Plant Extracts affects response to oxidative stress, in Hep G2 Cells (PMID 23485615)
- Plant Extracts results in increased response to simvastatin, in Mammary Glands, Human, Cell Line, Tumor (PMID 29969672)
- Plant Extracts results in increased response to simvastatin, in HT29 Cells (PMID 29969672)
- Acetylcysteine inhibits the reaction [Plant Extracts results in increased superoxide anion generation], in Tongue, Cell Line, Tumor (PMID 31157515)
- Acetylcysteine inhibits the reaction [Plant Extracts results in increased superoxide anion generation], in Gingiva, Cell Line, Tumor (PMID 31157515)
- [Plant Extracts co-treated with manganese(III)-tetrakis(4-benzoic acid)porphyrin] results in decreased superoxide anion generation, in Foreskin, Fibroblasts, Cell Line (PMID 30243747)
- Plant Extracts results in decreased superoxide anion generation, in Foreskin, Fibroblasts, Cell Line (PMID 30243747)
- Plant Extracts results in increased superoxide anion generation, in Tongue, Cell Line, Tumor (PMID 31157515)
- Plant Extracts results in increased superoxide anion generation, in Gingiva, Cell Line, Tumor (PMID 31157515)
- Plant Extracts inhibits the reaction [Cyclophosphamide results in decreased superoxide dismutase activity], in Liver (PMID 26615121)
- Plant Extracts inhibits the reaction [Paraquat results in increased superoxide dismutase activity], in Foreskin, Fibroblasts, Cell Line (PMID 30243747)
- Plant Extracts inhibits the reaction [[Sodium Cholate co-treated with Deoxycholic Acid co-treated with Glycocholic Acid co-treated with Taurocholic Acid] results in decreased superoxide dismutase activity], in Esophagus, Cell Line (PMID 22316666)
- Plant Extracts inhibits the reaction [[Sodium Cholate co-treated with Deoxycholic Acid co-treated with Glycocholic Acid co-treated with Taurocholic Acid] results in decreased superoxide dismutase activity], in Epithelial Cells, Cell Line (PMID 22316666)
- Plant Extracts results in decreased superoxide dismutase activity, in Larynx, Cell Line, Tumor (PMID 25770932)
- Plant Extracts affects T-helper 1 type immune response, in Keratinocytes, Cell Line, Transformed (PMID 23454147)
- Plant Extracts affects type 2 immune response, in Keratinocytes, Cell Line, Transformed (PMID 23454147)
- Plant Extracts inhibits the reaction [HGF protein results in increased wound healing, spreading of cells], in Hep G2 Cells (PMID 32522589)
- Plant Extracts inhibits the reaction [HGF protein results in increased wound healing, spreading of cells], in Liver, Cell Line, Tumor (PMID 32522589)
- Plant Extracts results in decreased wound healing, spreading of cells, in Prostate, Cell Line, Tumor (PMID 28811126, 31112703)
- Plant Extracts results in decreased wound healing, spreading of cells, in Tongue, Cell Line, Tumor (PMID 28181379)
- Plant Extracts results in decreased wound healing, spreading of cells, in Mouth, Cell Line, Tumor (PMID 28181379)
- [SB 203580 co-treated with U 0126] promotes the reaction [Plant Extracts results in decreased wound healing, spreading of cells], in Tongue, Cell Line, Tumor (PMID 28181379)
- U 0126 promotes the reaction [Plant Extracts results in decreased wound healing, spreading of cells], in Tongue, Cell Line, Tumor (PMID 28181379)
